Koduru2022 - Lactobacillus fermentum ATCC 14931 (BioModels MODEL2210190004): Valine, leucine and isoleucine biosynthesis
Organism: Limosilactobacillus fermentum ATCC 14931
4 reactions and 5 genes.

reaction | equation | compartment | EC | gene rule | PMID
ILETA: isoleucine transaminase | 2-Oxoglutarate + L-Isoleucine <=> (S)-3-Methyl-2-oxopentanoate + L-Glutamate | cytoplasm | 2.6.1.42 | COBRAProtein307 or COBRAProtein306 | -
LEUTA: leucine transaminase | 2-Oxoglutarate + L-Leucine <=> 4-Methyl-2-oxopentanoate + L-Glutamate | cytoplasm | 2.6.1.6 | COBRAProtein307 | -
2HXICDH: L-2-hydroxyisocaproate dehydrogenase | 4-Methyl-2-oxopentanoate + H+ + Nicotinamide adenine dinucleotide - reduced <=> L-2-hydroxyisocaproate + Nicotinamide adenine dinucleotide | cytoplasm | 1.1.1.1 | COBRAProtein29 or COBRAProtein30 or COBRAProtein31 | -
VALTA: valine transaminase | 2-Oxoglutarate + L-Valine <=> 3-Methyl-2-oxobutanoate + L-Glutamate | cytoplasm | 2.6.1.42 | COBRAProtein307 | -